# uroporphyrinogen decarboxylase (Uroporphyrinogen decarboxylase, hemE, UniProt P29680)

Organism: Escherichia coli K-12
EC: 4.1.1.37

## Reactions catalysed
Uroporphyrinogen III + 4 Hydrogen Ion => 4 Carbon dioxide + Coproporphyrinogen III
Uroporphyrinogen I + 4 Hydrogen Ion => 4 Carbon dioxide + Coproporphyrinogen I

## Function
Involved in uroporphyrinogen decarboxylase activity. Catalyzes the decarboxylation of four acetate groups of uroporphyrinogen-III to yield coproporphyrinogen-III.